Rilpivirine Drug Metabolism Action Pathway (PW145855)

Organism: Homo sapiens
Category: Drug Action

Compounds and other labels in the diagram
Rilpivirine